Pathway: L-kynurenine degradation
Organism: Aspergillus terreus (strain NIH 2624 / FGSC A1156)

Class: Amino-acid degradation

Sub-pathway: L-alanine and anthranilate from L-kynurenine
Step 1 of 1: Kynureninase 1, gene bna5-1, UniProt Q0CPB0, EC 3.7.1.3
  L-kynurenine + H2O = anthranilate + L-alanine + H(+) [RHEA:16813]
  3-hydroxy-L-kynurenine + H2O = 3-hydroxyanthranilate + L-alanine + H(+) [RHEA:25143]
  Cofactors: pyridoxal 5'-phosphate
  Location: Cytoplasm
  Function: Catalyzes the cleavage of L-kynurenine (L-Kyn) and L-3-hydroxykynurenine (L-3OHKyn) into anthranilic acid (AA) and 3-hydroxyanthranilic acid (3-OHAA), respectively.
  Evidence for the pathway: by sequence model
Step 1 of 1: Kynureninase 2, gene bna5-2, UniProt Q0CZX6, EC 3.7.1.3
  L-kynurenine + H2O = anthranilate + L-alanine + H(+) [RHEA:16813]
  3-hydroxy-L-kynurenine + H2O = 3-hydroxyanthranilate + L-alanine + H(+) [RHEA:25143]
  Cofactors: pyridoxal 5'-phosphate
  Location: Cytoplasm
  Function: Catalyzes the cleavage of L-kynurenine (L-Kyn) and L-3-hydroxykynurenine (L-3OHKyn) into anthranilic acid (AA) and 3-hydroxyanthranilic acid (3-OHAA), respectively.
  Evidence for the pathway: by sequence model
